The circadian transcription/translation loop is comprised of rhythmically expressed “clock genes”
Dopamine D2 receptors and the circadian clock reciprocally mediate antipsychotic drug-induced metabolic disturbances. Zachary Freyberg, et al. NPJ Schizophr. 2017;3:17. PMC5441531, F2

The circadian transcription/translation loop is comprised of rhythmically expressed “clock genes”. Circadian protein complexes containing BMAL1 drive expression of rhythmic genes including period (PER) and cryptochrome (CRY) through E-box DNA elements in promoters. PER/CRY negatively regulate their own expression. As PER/CRY degrade over several hours, BMAL1 activity increases and the cycle repeats. Time of onset (phase), duration (period), and strength (amplitude) of the cycle is regulated by multiple signaling pathway inputs. The figure was adapted from Landgraf et al. [Behavioral Neuroscience 128(3): 344–359, 2014] with permission from the American Psychological Association

Candidate Homo sapiens genes, from OCR of the figure and alias matching: FBXL3, TTL, BMAL1, CLOCK, NPAS2
